ADB-FUBINACA
organism not stated, Comparative Toxicogenomics Database, MeSH C000613078

ADB-FUBINACA results in increased activity of protein:
- CNR1, CNR2 (PMID 30280499)
